Ortholog: beta-ketodecanoyl-[acyl-carrier-protein] synthase
KEGG ortholog K16872
EC: 2.3.1.207

Functional classification:
  KEGG Orthology (KO) > Not Included in Pathway or Brite > Unclassified: metabolism > Enzymes with EC numbers
  Enzymes > 2. Transferases > 2.3  Acyltransferases > 2.3.1  Transferring groups other than aminoacyl groups > 2.3.1.207  beta-ketodecanoyl-[acyl-carrier-protein] synthase

Genes in model organisms:
  Pseudomonas aeruginosa PAO1: PA3286

Cross-references:
  COG: COG0332

References:
  Yuan Y et al. Pseudomonas aeruginosa directly shunts beta-oxidation degradation intermediates into de novo fatty acid biosynthesis. J Bacteriol 194:5185-96 (2012) doi:10.1128/JB.00860-12
